Reaction: FMNH2 + Thymine + 2 H(+) + O2 = FMN + (Z)-2-methylureidoacrylate peracid
Mass and charge balanced.
Compounds:
- FMNH2 (MNXM1107623; chebi:57618), C17H21N4O9P, charge -2, SMILES CC1=C(C)C=C2C(=C1)NC1=C(NC(=O)NC1=O)N2C[C@H](O)[C@H](O)[C@H](O)COP(=O)([O-])[O-]
- Thymine (MNXM1369303; seedM:cpd00151), C5H6N2O2, charge 0, SMILES CC1C=NC(=O)NC1=O
- H(+) (MNXM1; mnx:PROTON), H, charge 1, SMILES [H+]
- O2 (MNXM735438; chebi:15379), O2, charge 0, SMILES O=O
- FMN (MNXM1364147; chebi:17621), C17H21N4O9P, charge 0, SMILES CC1=C(C)C=C2C(=C1)N=C1C(=O)NC(=O)N=C1N2C[C@H](O)[C@H](O)[C@H](O)COP(=O)(O)O
- (Z)-2-methylureidoacrylate peracid (MNXM2585; chebi:63249), C5H8N2O4, charge 0, SMILES C/C(=C/NC(N)=O)C(=O)OO

The same reaction in each source database:
- ModelSEED: O2 + Thymine + FMNH2 = FMN + (Z)-2-Methylureidoacrylate peracid

Names: thymine,FMNH2:oxygen oxidoreductase (thymine hydroxylating, ring-opening); R09937; pyrimidine oxygenase; pyrimidine monooxygenase
EC numbers: 1.14.99.46 (pyrimidine monooxygenase)
Source identifiers: ModelSEED rxn16777
MetaNetX MNXR192279
